# Phenacetin (JAN/INN)
KEGG drug D00569

Properties
  Formula: C10H13NO2
  Exact mass: 179.0946
  Mol weight: 179.22

Efficacy
  Antipyretic

Class
  Anti-inflammatory
  DG01981  Anilide derivative, anti-inflammatory

Classification
  Anatomical Therapeutic Chemical (ATC) classification > N NERVOUS SYSTEM > N02 ANALGESICS > N02B OTHER ANALGESICS AND ANTIPYRETICS > N02BE Anilides > N02BE03 Phenacetin
  Drug groups > Anti-inflammatory > DG01981  Anilide derivative, anti-inflammatory

Comment
  Acetanilide derivative
  Same as: C07591
  ATC code: N02BE03

Cross-references
  CAS: 62-44-2
  PubChem: 7847635
  ChEBI: 8050
  PDB-CCD: N4E[PDBj]
  LigandBox: D00569
  J-GLOBAL: J2.348E
